MNXR170560: cysteine-dependent adenosine diphosphate thiazole synthase

Reaction: [ADP-thiazole synthase]-L-cysteine (MNXM1090851) + glycine (MNXM29) + NAD(+) (MNXM8) = [ADP-thiazole synthase]-dehydroalanine (MNXM1090852) + nicotinamide (MNXM216) + ADP-5-ethyl-4-methylthiazole-2-carboxylate (MNXM722955) + 3 H2O (WATER)
Not balanced or not checked.
Compounds:
- [ADP-thiazole synthase]-L-cysteine (MNXM1090851; rheaG:14264)
- glycine (MNXM29; chebi:57305), C2H5NO2, charge 0, SMILES [NH3+]CC(=O)[O-]
- NAD(+) (MNXM8; chebi:57540), C21H26N7O14P2, charge -1, SMILES NC(=O)C1=CC=C[N+]([C@@H]2O[C@H](COP(=O)([O-])OP(=O)([O-])OC[C@H]3O[C@@H](N4C=NC5=C4N=CN=C5N)[C@H](O)[C@@H]3O)[C@@H](O)[C@H]2O)=C1
- [ADP-thiazole synthase]-dehydroalanine (MNXM1090852; rheaG:14265)
- nicotinamide (MNXM216; chebi:17154), C6H6N2O, charge 0, SMILES NC(=O)C1=CC=CN=C1
- ADP-5-ethyl-4-methylthiazole-2-carboxylate (MNXM722955; chebi:139151), C17H19N6O12P2S, charge -3, SMILES CC1=C(CCOP(=O)([O-])OP(=O)([O-])OC[C@H]2O[C@@H](N3C=NC4=C3N=CN=C4N)[C@H](O)[C@@H]2O)SC(C(=O)[O-])=N1
- H2O (WATER; mnx:WATER), H2O, charge 0, SMILES [H]O[H]
EC numbers: 2.4.2.60 (cysteine-dependent adenosine diphosphate thiazole synthase)

The same reaction in each source database:
- Rhea 55708: [ADP-thiazole synthase]-L-cysteine + glycine + NAD(+) = [ADP-thiazole synthase]-dehydroalanine + ADP-5-ethyl-4-methylthiazole-2-carboxylate + nicotinamide + 3 H2O + 2 H(+)
